Common synthesis pathway for testosterone from cholesterol and its subsequent conversion into estrogenic and androgenic active metabolites
Prevention of Male Late-Onset Hypogonadism by Natural Polyphenolic Antioxidants. Luc J. Martin, et al. Nutrients. 2024 Jun;16(12). PMC11206339, F1

Common synthesis pathway for testosterone from cholesterol and its subsequent conversion into estrogenic and androgenic active metabolites. Abbreviations for enzymes: CYP11A1, P450 side chain cleavage; HSD3B1, 3β-hydroxysteroid dehydrogenase; CYP17A1, P450 17α-hydroxylase/20-lyase; HSD17B3, 17β-hydroxysteroid dehydrogenase; SRD5A1, 5α-reductase; CYP19A1, P450 aromatase. Abbreviations for steroids: DHEA, dehydroepiandrosterone; DHT, dihydrotestosterone

Automatic matches of the figure's words to Homo sapiens gene names (unchecked): CYP11A1, CYP17A1, HSD3B1, SRD5A1, HSD17B3, CYP19A1
